# Mycobacterial trehalose monomycolate
KEGG compound C21904
Also called: Mycobacterial TMM; Trehalose monomycolate; TMM

[Properties]
- Formula: C94H180O13
- Exact mass: 1517.3424
- Mol weight: 1518.42

[Pathways]
- Arabinogalactan biosynthesis - Mycobacterium (map00572)

[Classification]
- Lipids > SL  Saccharolipids > SL03 Acyltrehaloses

[Comment]
- Generic compound in reaction hierarchy
- The structure of alpha-mycolate TMM from M. tuberculosis is shown here.

[Cross-references]
- PubChem: 375580996
